iAB_RBC_283: Thiamine Metabolism
Organism: Homo sapiens
4 reactions and 2 genes.

reaction | equation | compartment | EC | gene rule | PMID
Thiamine diphosphokinase | ATP + Thiamin -> AMP + H+ + Thiamine diphosphate | cytosol | 2.7.6.2 | TPK1 | -
Thiamin pyrophosphatase | H2O + Thiamine diphosphate -> H+ + Phosphate + Thiamin monophosphate | cytosol | 3.6.1.-, 3.6.1.15 | - | -
Thiamine diphosphate kinase | ATP + Thiamine diphosphate -> ADP + Thiamin triphosphate | cytosol | 2.7.6.2, 2.7.4.15 | - | -
Thiamine-triphosphatase | H2O + Thiamin triphosphate -> H+ + Phosphate + Thiamine diphosphate | cytosol | 3.6.1.28 | ThmtP_AT1 | -

Genes: ThmtP_AT1, TPK1